CNPY4 (canopy 4 homolog (zebrafish))
Signalling relations curated in SPIKE. Organism: Homo sapiens.

Interacts with: ARL4D (Y2H) [PMID 16169070]